ATP-dependent RNA helicase DDX39A (gene DDX39A, UniProt O00148, HMDBP11724, locus 19p13.12); also called DEAD box protein 39, Nuclear RNA helicase URH49

Organism: Homo sapiens
EC: 3.6.4.13
Specific function: Involved in pre-mRNA splicing. Required for the export of mRNA out of the nucleus.

Associated metabolites:
Adenosine triphosphate; Water; ADP; Phosphate

Gene Ontology:
Biological process: mRNA export from nucleus; mRNA splicing, via spliceosome
Cellular component: nucleus; cytoplasm
Molecular function: ATP-dependent helicase activity; nucleic acid binding; ATP binding